SOX5: innate immunity interactions
Curated in InnateDB. Organism: Homo sapiens.

AES interacts with SOX5 (physical association). two hybrid, PMID 25416956
APP interacts with SOX5 (physical association). protein array, PMID 21832049
PBX1 interacts with SOX5 (physical association; SOX5 dna). chromatin immunoprecipitation assay, epithelial cell, ovary adenocarcinoma cell line, PMID 27590741
SOX5 interacts with EGR1 (physical association; SOX5 dna). chromatin immunoprecipitation assay, lymphocyte, chronic myeloid leukemia cell line, PMID 20690147
SOX5 interacts with SPAG16 (transcriptional regulation; SPAG16 dna). chromatin immunoprecipitation assay, epithelial cell, bronchial epithelial cell line, PMID 28137312